# ITGA5-ITGB1-FN1-TGM2 complex

Organism: Homo sapiens
Source: CORUM
Purification: coimmunoprecipitation
Reference: PMID 10684262

The tissue transglutaminase mediates the interaction of integrins with fibronectin, thereby acting as an integrin-associated coreceptor to promote cell adhesion and spreading.

Subunits (4):
- ITGA5 (integrin subunit alpha 5): Integrin alpha-5
- TGM2 (transglutaminase 2): Protein-glutamine gamma-glutamyltransferase 2
- FN1 (fibronectin 1): Fibronectin
- ITGB1 (integrin subunit beta 1): Integrin beta-1

Functions: protein binding; plasma membrane; cell adhesion
